2-Octaprenyl-3-methyl-5-hydroxy-6-methoxy-1,4-benzoquinone (cpd03449) in ModelSEED biochemistry

formula C48H72O4, charge 0, mass 711.0; SMILES COC1=C(O)C(=O)C(C)=C(C/C=C(\C)CC/C=C(\C)CC/C=C(\C)CC/C=C(\C)CC/C=C(\C)CC/C=C(\C)CC/C=C(\C)CCC=C(C)C)C1=O; InChIKey JCTZZCUQMAEFJG-WDXILIIOSA-N

Synonyms: 2-Octaprenyl-3-methyl-5-hydroxy-6-methoxy-1,4-benzoquinol; 2-octaprenyl-3-methyl-5-hydroxy-6-methoxy-1,4-benzoquinol; 3-demethylubiquinol-8; 3-methoxy-6-methyl-5-[(2E,6E,10E,14E,18E,22E,26E)-3,7,11,15,19,23,27,31-octamethyldotriaconta-2,6,10,14,18,22,26,30-octaen-1-yl]benzene-1,2,4-triol; OMHMB

KEGG C05815; MetaCyc OCTAPRENYL-METHYL-OH-METHOXY-BENZQ; ChEBI 61705; BiGG 2omhmbl

Formed in:
- NADPH + O2 + H+ + 2-Octaprenyl-3-methyl-6-methoxy-1,4-benzoquinone => H2O + NADP + 2-Octaprenyl-3-methyl-5-hydroxy-6-methoxy-1,4-benzoquinone (rxn04139, EC 1.14.13.-)
- O2 + 2-Octaprenyl-3-methyl-6-methoxy-1,4-benzoquinone => 2-Octaprenyl-3-methyl-5-hydroxy-6-methoxy-1,4-benzoquinone (rxn12226)
- O2 + 2-Octaprenyl3-methyl-6-methoxy- 1,4-benzoquinol + Donor-H2 <=> H2O + 2-Octaprenyl-3-methyl-5-hydroxy-6-methoxy-1,4-benzoquinone + Acceptor (rxn20472, EC 1.14.-.-, 1.14.99.60)
- 2-Octaprenyl-3-methyl-5-hydroxy-6-methoxy-1,4-benzoquinone [inside] <=> 2-Octaprenyl-3-methyl-5-hydroxy-6-methoxy-1,4-benzoquinone [outside] (rxn33627)
- O2 + 2-Octaprenyl3-methyl-6-methoxy- 1,4-benzoquinol + Donor-H2 <=> H2O + 2-Octaprenyl-3-methyl-5-hydroxy-6-methoxy-1,4-benzoquinone + Sulfur-Acceptors (rxn49880)
Consumed in:
- S-Adenosyl-L-methionine + 2-Octaprenyl-3-methyl-5-hydroxy-6-methoxy-1,4-benzoquinone <=> S-Adenosyl-homocysteine + Q (rxn06942, EC 2.1.1.64)
- S-Adenosyl-L-methionine + 2-Octaprenyl-3-methyl-5-hydroxy-6-methoxy-1,4-benzoquinone <=> S-Adenosyl-homocysteine + H+ + Ubiquinone-8 (rxn11946, EC 2.1.1.64)
- S-Adenosyl-L-methionine + H+ + 2-Octaprenyl-3-methyl-5-hydroxy-6-methoxy-1,4-benzoquinone <=> S-Adenosyl-homocysteine + Ubiquinol-8 (rxn40674, EC 2.1.1.64)